MMP13 orchestrates dynamic remodelling of the extracellular matrix (ECM)’s physical properties
Unveiling Matrix Metalloproteinase 13’s Dynamic Role in Breast Cancer: A Link to Physical Changes and Prognostic Modulation. Xiaomeng Sun, et al. Int J Mol Sci. 2025 Apr;26(7). PMC11988641, F1

MMP13 orchestrates dynamic remodelling of the extracellular matrix (ECM)’s physical properties. In breast cancer, elevated levels of MMP13 in the extracellular matrix (ECM) degrade collagen, releasing growth factors such as TGF-β, which promote epithelial–mesenchymal transition (EMT) in tumour cells (characterised by downregulation of E-cadherin and upregulation of vimentin), thereby enhancing invasive capacity. MMP13 activates cancer-associated fibroblasts (CAFs) to secrete collagen and lysyl oxidase (LOX), promoting collagen crosslinking to form a dense stromal matrix that increases tumour stiffness. MMP13-activated MMP9 triggers the EGFR signalling pathway, enhancing glycolysis and elevating tumour temperature. Tumour-associated macrophages (TAMs) secrete vascular endothelial growth factor (VEGF), synergising with MMP13 to promote angiogenesis and increase local temperature

Candidate Homo sapiens genes, from OCR of the figure and alias matching: MMP13, TAM, LOX, MMP9, EGFR, CDH1
